Efavirenz, lamivudine and tenofovir disoproxil fumarate
KEGG drug D11392
Also called: Symfi (TN)

Properties:
* Component: Efavirenz, Lamivudine, Tenofovir disoproxil fumarate

Efficacy:
* Antiviral

Diseases:
* HIV-1 infection

Targets:
* HIV-1 reverse transcriptase

Pathways of the targets:
* Viral genome structure (ko03230)
* Viral replication (ko03240)
* Viral life cycle - HIV-1 (ko03250)

Class:
* Antiviral
* DG03107  Anti-HIV agent

Classification:
* Anatomical Therapeutic Chemical (ATC) classification > J ANTIINFECTIVES FOR SYSTEMIC USE > J05 ANTIVIRALS FOR SYSTEMIC USE > J05A DIRECT ACTING ANTIVIRALS > J05AR Antivirals for treatment of HIV infections, combinations > J05AR11 Lamivudine, tenofovir disoproxil and efavirenz
* USP drug classification > Antivirals > Anti-HIV Combinations > Efavirenz/ Lamivudine/ Tenofovir Disoproxil Fumarate
* Drug groups > Antiviral > DG03107  Anti-HIV agent
* Drug classes > Antiviral > DG03107  Anti-HIV agent
* Antimicrobials > Antivirals > Genome replication inhibitor > HIV reverse transcriptase inhibitor

Comment:
* ATC code: J05AR11
* Product: D11392<US>

Cross-references:
* PubChem: 384585370
